Complex: GFRA4-PSPN-RET complex
Organism: Mammalia
Source: CORUM 5.0

Subunits:
1. GFRA4
2. PSPN
3. RET